butyrylcarnitine
Mus musculus, Comparative Toxicogenomics Database, MeSH C427065

Interactions in context:
- IDH2 protein mutant form results in increased abundance of butyrylcarnitine (PMID 27469509)
- Triazines inhibits the reaction [IDH2 protein mutant form results in increased abundance of butyrylcarnitine] (PMID 27469509)
